# MAPK4

Organism: Arabidopsis thaliana
Source: iPTMnet
Note: the organism is that of the substrates

Substrates (phosphorylation sites) (2):
- AT2G33550 (Homeodomain-like superfamily protein): T189 (UniProt); PMID 25770109
- MAPKKK9 (mitogen-activated protein kinase kinase kinase 9): S365 (UniProt); PMID 22643122
